Protein complexes predicted from mass spectrometry experiments, hu.MAP 3.0, confidence level 1 of 6 (1 is the highest)
Organism: Homo sapiens

Complex 00840.1: TPH1, TPH2
Complex 00841.1: HP, PLSCR4
Complex 00842.1: NAGA, LAMB3
Complex 00843.1: YTHDF3, ZNF598, ZC3H7A, YTHDF1, YTHDF2
Complex 00844.1: RHOB, RIPOR1
Complex 00845.1: KLHL12, KLHL26, KLHL3
Complex 00846.1: SPMIP6, MMADHC
Complex 00847.1: PPP2R1A, FOXC1, SERTAD2, SGO2, IER5, PABIR1, IER2, SERTAD4, TBCCD1, PPP2R2C, PPME1
Complex 00848.1: TOP1MT, CEP89, CEP15
Complex 00849.1: ORC2, ALKBH4, ORC3, LRWD1
Complex 00850.1: NT5E, ADIPOR1
Complex 00851.1: PRSS23, CHI3L1
Complex 00852.1: VAMP3, VAMP8
Complex 00853.1: ZNF320, ZNF724, ZNF267, ZNF460, ZNF480, ZNF714
Complex 00854.1: FOLR2, FOLR3
Complex 00855.1: TGFA, RAB5C
Complex 00856.1: GUCY2F, GUCY2D
Complex 00857.1: CDC123, ETHE1, EIF2S2, EIF2S3
Complex 00858.1: COL4A2, COL9A3, COL9A2, COL13A1, COLGALT2, DOK1
Complex 00859.1: ADGRE5, RAB35, DRAM2, TMPPE, MFSD8, ADGRE2, ALG6
Complex 00860.1: DCAF8L2, ACAD11
Complex 00861.1: FCRL4, TREX1, RAB23
Complex 00862.1: EEF2K, FKBP6, USP19, OSBP, CDC37L1, OSBP2
Complex 00863.1: CDNF, EFCAB13, LYRM4, NFS1
Complex 00864.1: SUMO2, SCRN1, SAE1, UBA2
Complex 00865.1: TSLIG3C, DDX1, TSLIG2
Complex 00866.1: AXL, ACVR2B
Complex 00867.1: PAX3, SKAP1, SETD5, SUGCT
Complex 00868.1: HOXC8, MIGA2
Complex 00869.1: ANKRD18A, NDUFB11
Complex 00870.1: SH3PXD2B, NCK2, NCK1, NHS, PIK3AP1, ARAP1, DOK1, SEMA6A
Complex 00871.1: TMEM177, ADCK1, PTPMT1, SLC25A46
Complex 00872.1: LRBA, RGL4, OCIAD1
Complex 00873.1: ENC1, KLHL25
Complex 00874.1: ANKRD49, WDR89, FKBPL
Complex 00875.1: GNG2, WDFY1
Complex 00876.1: DEFA5, ARHGAP19, SHLD2
Complex 00877.1: FAIM, DNAJC27
Complex 00878.1: NOL10, ABT1
Complex 00879.1: TP53I13, CHRNA9
